sporulositol A biosynthetic gene cluster (FunBGCs FBGC00751)

Organism: Viridothelium virens

Genes, in cluster order
- vviA (EV356DRAFT_253807; KAF2232253.1): UbiA-like prenyltransferase VviA
- vviB (EV356DRAFT_534741; KAF2232254.1): HAD-like terpene cyclase VviB

References: PMID 39310987